Left side:
- N(6)-acetyl-L-lysyl-[alpha-tubulin]: GENERIC:11279; reactive part N(6)-acetyl-L-lysine residue (CHEBI:61930)
- H2O [water]: CHEBI:15377; formula H2O, charge 0; SMILES O
Right side:
- L-lysyl-[alpha-tubulin]: GENERIC:11278; reactive part L-lysine residue (CHEBI:29969)
- acetate: CHEBI:30089; formula C2H3O2, charge -1; SMILES CC(=O)[O-]
Reaction SMILES (left to right): *N[C@@H](CCCCNC(C)=O)C(*)=O.[H]O[H]>>*N[C@@H](CCCC[NH3+])C(*)=O.CC(=O)[O-]
Status: approved, chemically balanced.

Enzymes curated in Swiss-Prot (3 proteins, 3 organisms):
- Homo sapiens (Human): HDAC6, Protein deacetylase HDAC6 (Q9UBN7; physiological direction left-to-right; experimental; PMID:12024216, PMID:20308065)
- Mus musculus (Mouse): Hdac6, Protein deacetylase HDAC6 (Q9Z2V5; physiological direction left-to-right; experimental; PMID:12486003, PMID:12606581)
- Rattus norvegicus (Rat): Hdac6, Protein deacetylase HDAC6 (A0A8I6GM68; physiological direction left-to-right; by similarity)

Literature: PMID:12024216

These participants make up RHEA:21548: N(6)-acetyl-L-lysyl-[alpha-tubulin] + H2O = L-lysyl-[alpha-tubulin] + acetate
Gene Ontology function: GO:0033558 protein lysine deacetylase activity
Specific form of: N(6)-acetyl-L-lysyl-[protein] + H2O = L-lysyl-[protein] + acetate (RHEA:58108)
